An enzyme

Reaction:
(2R)-2-chloro-2,5-dihydro-5-oxofuran-2-acetate = 3-chloro-cis,cis-muconate

Reactions in KEGG:
3-Chloro-cis,cis-muconate <=> cis-4-Carboxymethylenebut-2-en-4-olide + Hydrochloric acid (R05391)
trans-2-Chloro-4-carboxymethylenebut-2-en-1,4-olide + Hydrochloric acid <=> 2,5-Dichloro-cis,cis-muconate (R05392)
2,3,5-Trichloro-cis,cis-muconate <=> 2,5-Dichloro-carboxymethylenebut-2-en-4-olide + Hydrochloric acid (R06834)
2-Chloro-cis,cis-muconate <=> trans-4-Carboxymethylenebut-2-en-4-olide + Hydrochloric acid (R06840)
2-Fluoro-cis,cis-muconate <=> 5-Fluoromuconolactone (R08119)
Tetrachloro-cis,cis-muconate <=> 2,3,5-Trichlorodienelactone + Hydrochloric acid (R09135)
3,5-Dichloro-2-methylmuconate <=> 3,5-Dichloro-2-methylmuconolactone (R09215)
3,5-Dichloro-2-methylmuconolactone <=> 3-Chloro-2-methyldienelactone + Hydrochloric acid (R09217)
3,5-Dichloro-2-methylmuconate <=> 2-Chloro-5-methyl-cis-dienelactone + Hydrochloric acid (R09221)
2-Chloro-2,5-dihydro-5-oxofuran-2-acetate <=> 3-Chloro-cis,cis-muconate (R04259)

Substrates:
(2R)-2-chloro-2,5-dihydro-5-oxofuran-2-acetate

Products:
3-chloro-cis,cis-muconate

Pathways:
Chlorocyclohexane and chlorobenzene degradation (map00361)
Fluorobenzoate degradation (map00364)
Toluene degradation (map00623)
Metabolic pathways (map01100)
Microbial metabolism in diverse environments (map01120)

This enzyme is chloromuconate cycloisomerase.
EC 5.5.1.7
Class: Isomerases > Intramolecular lyases > Intramolecular lyases (only sub-subclass identified to date)
Systematic name: (2R)-2-chloro-2,5-dihydro-5-oxofuran-2-acetate lyase (ring-opening)
Also called: muconate cycloisomerase II; 2-chloro-2,5-dihydro-5-oxofuran-2-acetate lyase (decyclizing); 2-chloro-2,5-dihydro-5-oxofuran-2-acetate lyase (ring-opening)

Comment:
Requires Mn2+. The product of cycloisomerization of 3-chloro-cis,cis-muconate spontaneously eliminates chloride to produce cis-4-carboxymethylenebut-2-en-4-olide. Also acts on 2-chloro-cis,cis-muconate. Not identical with EC 5.5.1.1 (muconate cycloisomerase) or EC 5.5.1.11 (dichloromuconate cycloisomerase).

Orthologs:
chloromuconate cycloisomerase (K01860)

History:
EC 5.5.1.7 created 1983

References:
Schmidt E and Knackmuss HJ. Chemical structure and biodegradability of halogenated aromatic compounds. Conversion of chlorinated muconic acids into maleoylacetic acid. Biochem J 192:339-47 (1980) PMID:7305906
Kaulmann U et al. Mechanism of chloride elimination from 3-chloro- and 2,4-dichloro-cis,cis-muconate: new insight obtained from analysis of muconate cycloisomerase variant CatB-K169A. J Bacteriol 183:4551-61 (2001) PMID:11443090
Kajander T et al. The structure of Pseudomonas P51 Cl-muconate lactonizing enzyme: co-evolution of structure and dynamics with the dehalogenation function. Protein Sci 12:1855-64 (2003) PMID:12930985
